FAM36A: innate immunity interactions
Curated in InnateDB. Organism: Homo sapiens.

- EGR1 interacts with FAM36A (physical association; FAM36A dna). chromatin immunoprecipitation assay, prostate cancer cell line, PMID 19032775